Text mining of the figure suggests these Homo sapiens genes: FGF9, FGF8, AKT3, PIK3CD, FGF6, FGF7, WNT3A, FGF10, WNT10A, WNT5B, FGF17, FGF4, FGF5, FGF18, FGF11, FGF16, PIK3CG, PIK3R3, WNT16, WNT4, WNT2, WNT1, AKT1, AKT2, APC, WNT3, AXIN2, CTNNB1, FGF12, AXIN1, WNT9B, FGF1, FGF2, FGF3, PIK3R5, PIK3R4, PIK3CA, PIK3CB, SMO, SOX2, SUFU, FGF19, ERCC6L, FGF13, FGF14, FGF20, FGF21, FGF22, FGF23, SMAD3, SMAD4, WNT7A, WNT7B, WNT8A, WNT8B, FGFR1, FGFR3, FGFR2, FGFR4, FGFRL1, FZD10, FZD2, WNT5A, WNT6, SMAD2, FZD1, FZD4, FZD6, WNT10B, RAF1, MAPK1, NANOG, POU5F1, PIK3R6, NRAS, ZFP42, SHH, FZD3, TGFB3, TGFB1, PTEN, TBR1, KRAS, FZD8, WNT11, HRAS, FZD7, GSK3B, FZD5, WNT9A, GSK3A, TGFB2, WNT2B, FZD9

Caption: Expression of SOX2 is orchestrated by crosstalk between multiple signaling pathways such as Wnt, Shh, TGF-β and FGFR. Upon ligand binding to transmembrane receptors corresponding to each pathway, the signaling pathways are initiated and activated downstream effector proteins translocate into the nucleus, where they activate or repress transcription of their target genes by binding to their promoter regions.
Paper: Sox2: regulation of expression and contribution to brain tumors. Sheila Mansouri, et al. CNS Oncol. 2016 Jul;5(3):159-173. PMC6042636, Figure 2.
Pathway figure: Sox2: regulation of expression and contribution to brain tumors
